Coenzyme A biosynthesis in Brucella ovis (strain ATCC 25840 / 63/290 / NCTC 10512)

Class: Cofactor biosynthesis

Sub-pathway: CoA from (R)-pantothenate
Step 1 of 5: Pantothenate kinase, gene coaA (BOV_2007), UniProt A5VT45, EC 2.7.1.33
  (R)-pantothenate + ATP = (R)-4'-phosphopantothenate + ADP + H(+) [RHEA:16373]
  Location: Cytoplasm
  Evidence for the pathway: by sequence model
Step 4 of 5: Phosphopantetheine adenylyltransferase, gene coaD (BOV_1056), UniProt A5VQM2, EC 2.7.7.3
  (R)-4'-phosphopantetheine + ATP + H(+) = 3'-dephospho-CoA + diphosphate [RHEA:19801]
  Cofactors: Mg(2+)
  Location: Cytoplasm
  Function: Reversibly transfers an adenylyl group from ATP to 4'-phosphopantetheine, yielding dephospho-CoA (dPCoA) and pyrophosphate.
  Evidence for the pathway: by sequence model
